Organism: Homo sapiens
Source: HGNC, mainclass

Members (7):
- ATP1A1, ATP1A2, ATP1A3, ATP1A4, ATP1B1, ATP1B2, ATP1B3

Category: ATPase Na+/K+ transporting subunits